Tmem33 (MGI:MGI:1915128)
Organism: Mus musculus
Type: Gene Ontology causal activity model

Annotated activities:
- Tmem33 has protein binding; input Mospd3 [physical interaction: PMID 11591653]